Pathway: (R)-pantothenate biosynthesis
Organism: Deinococcus deserti (strain DSM 17065 / CIP 109153 / LMG 22923 / VCD115)

Class: Cofactor biosynthesis

Sub-pathway: (R)-pantoate from 3-methyl-2-oxobutanoate
Step 1 of 2: 3-methyl-2-oxobutanoate hydroxymethyltransferase, gene panB (Deide_18280), UniProt C1CX98, EC 2.1.2.11
  (6R)-5,10-methylene-5,6,7,8-tetrahydrofolate + 3-methyl-2-oxobutanoate + H2O = 2-dehydropantoate + (6S)-5,6,7,8-tetrahydrofolate [RHEA:11824]
  Cofactors: Mg(2+)
  Location: Cytoplasm
  Function: Catalyzes the reversible reaction in which hydroxymethyl group from 5,10-methylenetetrahydrofolate is transferred onto alpha-ketoisovalerate to form ketopantoate.
  Evidence for the pathway: by sequence model

Sub-pathway: beta-alanine from L-aspartate
Step 1 of 1: Aspartate 1-decarboxylase, gene panD (Deide_08220), UniProt C1D1G6, EC 4.1.1.11
  L-aspartate + H(+) = beta-alanine + CO2 [RHEA:19497]
  Cofactors: pyruvate
  Location: Cytoplasm
  Evidence for the pathway: by sequence model
